# The Synthetic Anion Receptor Ion Transporter (SARIT) Family (TC 2.B.136)

Transporter Classification Database family. Class 2: Electrochemical Potential-driven Transporters; subclass 2.B: Nonribosomally synthesized porters.

The Synthetic Anion Receptor Ion Transporter (SARIT) Family The construction of synthetic transmembrane transporters for physiologically important chloride ions has been achieved (Rather et al. 2024). The synthesis of two new double walled trifluorophenyl/phthalimide extended calix[4]pyrrole (C4P) receptors (3 and 7) were reported. 1H-NMR titration and HRMS studies confirmed the 1 : 1 binding stoichiometry of the chloride ion with these receptors in the solution phase. Regarding ion transport of 3b and 7, when studied in the HPTS-based vesicular system, 3b showed better activity with an EC50 value of 0.39 μM. The detailed ion transport studies on 3b have revealed that ion transport occurs through the Cl-/NO3- antiport mode, and therefore must function as a carrier rather than a channel (Rather et al. 2024).